A human disease entry

[Genes]
  (NRCLP1) HCRT (hypocretin neuropeptide precursor)
  (NRCLP7) MOG (myelin oligodendrocyte glycoprotein)

[Networks]
  Hormone/cytokine signaling (nt06325)

[Drugs]
  Sodium oxybate
  Amphetamine sulfate
  Dextroamphetamine sulfate
  Methylphenidate hydrochloride
  Modafinil
  Armodafinil
  Solriamfetol hydrochloride
  Pitolisant hydrochloride
  Calcium oxybate, magnesium oxybate, potassium oxybate and sodium oxybate
  Oveporexton

Name of this disease: Narcolepsy
KEGG disease H01293
Category: Nervous system disease

Narcolepsy is a disabling sleep disorder characterized by irresistible excessive daytime sleepiness and cataplexy, a condition triggered by strong emotions leading to a sudden loss of muscle tone. Narcolepsy is a rare and mainly sporadic disorder. Familial narcolepsy accounts for less than 10% of all narcolepsy cases, and causative mutations have not been identified to date. The discovery of hypocretin-1 (HCRT) deficiency shed light on the underlying pathophysiology of the disease. The hypocretin neurotransmission system was shown to play a major role in controlling vigilance states. Because of the strong HLA association, hypocretin deficiency is believed to be caused by an autoimmune attack. It has also been reported that a missense mutation in myelin oligodendrocyte glycoprotein (MOG) is the cause of narcolepsy.

[Classification]
  Human diseases in ICD-11 classification > 07 Sleep-wake disorders > Hypersomnolence disorders > 7A20  Narcolepsy
  Pathway-based classification of diseases > Endocrine system > nt06325  Hormone/cytokine signaling

[Cross-references]
  ICD-11: 7A20
  MeSH: D009290
  OMIM: 161400 614250

[References]
  Kornum BR et al. Narcolepsy with hypocretin/orexin deficiency, infections and autoimmunity of the brain. Curr Opin Neurobiol 21:897-903 (2011) doi:10.1016/j.conb.2011.09.003
  Hirai N and Nishino S. Recent advances in the treatment of narcolepsy. Curr Treat Options Neurol 13:437-57 (2011) doi:10.1007/s11940-011-0137-6
  Peyron C et al. A mutation in a case of early onset narcolepsy and a generalized absence of hypocretin peptides in human narcoleptic brains. Nat Med 6:991-7 (2000) PMID:10973318 [NRCLP1]
  Hor H et al. A missense mutation in myelin oligodendrocyte glycoprotein as a cause of familial narcolepsy with cataplexy. Am J Hum Genet 89:474-9 (2011) PMID:21907016 [NRCLP7]
